Curated chemical-gene interactions, Comparative Toxicogenomics Database
Organism: Caenorhabditis elegans

The compound results in increased expression of mRNA:
- aakg-4, aat-3, abce-1, abcf-2, abf-2, abhd-14, abl-1, abts-3, abu-13, abu-14, acdh-11, ace-1, acl-12, acl-14, acl-3, acn-1, acox-3, acr-11, acr-8, acs-12, acs-17, acs-20, acs-22, acs-3, adah-1, add-1, adm-2, adr-1, adr-2, aex-3, aex-6, aff-1, age-1, agl-1, agmo-1, agns-1, agr-1, AH10.4, AH9.3, aha-1, ain-1, aipl-1, air-1, akt-2, alfa-1, alg-1, algn-12, alkb-8, anat-1, anc-1, anoh-2, apa-2, apb-1, apb-3, apd-3, ape-1, aph-2, apl-1, apr-1, aqp-2, arch-1, ari-1.1, ari-1.3, ark-1, arl-1, arrd-1, arrd-4, asm-1, asna-1, ast-1, atat-2, ate-1, atf-2, atg-16.2, atg-2, atg-9, atln-2, attf-5, atz-1, avr-14, azin-1, B0019.2, B0205.1, B0228.6, B0303.7, B0336.12, B0348.2, B0361.3, B0361.9, B0393.5, B0464.6, B0495.5, B0507.1, B0507.2, B0511.6, B0546.4, B0564.2, bah-1, bam-2, bath-26, bath-27, bath-38, bath-41, bath-42, bbs-1, bcl-11, bed-1, best-23, best-5, bgnt-1.2, bir-2, blmp-1, brc-1, btb-11, btb-19, btbd-10, bus-5, bus-8B, byn-1, C01C10.2, C02F12.5, C03A3.1, C03G6.17, C04A11.1, C04C11.1, C04F12.8, C05C12.6, C05D10.4, C05D9.7, C05E11.3, C06B8.7, C06E1.1, C06E4.2, C06G1.1, C06G3.3, C07A9.9, C07D10.1, C07D10.5, C07E3.10, C08E3.1, C08F1.10, C08F11.12, C08F11.13, C09D4.2, C09F5.1, C11E4.6, C11G10.1, C11H1.7, C13F10.6, C14B1.7 (PMID 31369748)
- C14B9.2, C14C11.2, C14H10.2, C15A11.4, C15C6.1, C15H9.5, C16A3.6, C16B8.2, C16B8.4, C16C10.1, C16C8.11, C16C8.4, C16H3.3, C17E4.10, C17H11.1, C17H11.6, C18A11.1, C18C4.7, C18D4.8, C18E9.7, C23F12.4, C23H3.9, C25A1.1, C25E10.12, C25E10.8, C26B2.8, C26B9.3, C26D10.6, C26E1.2, C27B7.2, C27F2.4, C27H6.9, C28H8.3, C30F12.2, C30F12.3, C32F10.4, C33A12.4, C33D9.5, C33D9.6, C33G3.4, C34B4.3, C34D4.4, C34E11.2, C35A5.6, C35B8.3, C35C5.9, C35D10.12, C35D10.7, C35E7.11, C35E7.3, C35E7.5, C36A4.4, C36B1.6, C36B7.6, C36E8.4, C38C3.4, C39B10.1, C39B5.2, C39E9.12, C39H7.4, C40A11.3, C40A11.6, C41D11.3, C41G11.1, C44C10.9, C45B11.6, C46C11.3, C46C2.5, C46F11.5, C46H11.10, C46H3.2, C47D12.5, C47E12.9, C48B6.9, C48D1.1, C48E7.6, C49A9.2, C49H3.12, cbpl-1, C50B8.4, C50F2.7, C50F4.1, C50F4.9, C52B9.4, C53A5.13, C53B7.3, C53D6.6, C54E4.4, C54G4.4, C54G4.7, C54G4.9, C55A1.6, C55A6.6, dbd-7, cab-1, cacn-1, cah-2, cal-4, capa-1, cash-1, catp-8, cav-1, cbp-2, cca-1, ccb-1, ccpp-1, cct-1, cct-4, cdc-14, cdc-26, cdc-42, cdf-1, cdh-3, cdh-4, cdh-5, cdk-11.2, cec-8, ced-11, ceh-13, ceh-18, ceh-20, ceh-21, ceh-22, ceh-27, ceh-32, ceh-38, ceh-43, ceh-6, ceh-62, cerk-1, cest-1.2, cest-16, cest-17, cfz-2, chc-1, chd-3, chd-7, chdh-1, chdp-1, che-11, che-12, chil-13, chil-22, chk-1, chpf-1, chs-2, cht-1, cht-3, cht-5, chtb-1 (PMID 31369748)
- chtb-3, chts-1, cid-1, cids-2, cip-2A, cit-1.2, citk-2, cka-2, cki-1, cla-1, clc-11, clc-14, clc-2, clc-23, clc-3, clc-5, clc-6, clc-7, clec-10, clec-150, clec-17, clec-190, clec-222, clec-264, clec-266, clec-42, clec-65, clec-7, clec-8, clh-2, clh-6, clip-1, clp-4, clp-7, cls-1, clu-1, cnb-1, cnc-3, cnep-1, cnt-2, cnx-1, coa-4, coel-1, cog-1, cogc-2, cogc-6, comt-4, copd-1, copz-1, cpd-1, cpg-19, cpi-1, cpn-2, cpr-3, cps-6, cpt-4, crml-1, csn-1, csr-1, cst-2, ctbp-1, ctdh-1, ctf-18, ctn-1, ctns-1, cubn-1, cul-2, cul-5, cup-16, cup-2, cut-2, cutc-1, cutl-10, cutl-15, cutl-16, cutl-20, cutl-24, cutl-26, cutl-29, cutl-9, cwn-1, cwn-2, cya-1, cyb-3, cyld-1, cyn-6, cyp-13B1, cyp-23A1, cyp-33E1, cyp-37B1, cyp-42A1, cyy-1, czw-1, D1007.10, gtnt-16, D1046.2, D1086.2, D1086.5, D2030.7, D2030.8, D2092.8, D2096.6, daf-14, daf-15, daf-19, daf-3, daf-6, dagl-2, dbd-2, dcn-1, dct-1, dct-6, dct-7, ddb-1, ddi-1, ddx-15, deb-1, dec-7, deg-3, del-1, del-3, dep-1, depd-5, dgk-1, dgk-2, DH11.5, dhhc-2, dhhc-4, dhp-1, dhps-1, dhrr-1, dhs-16, dhs-27, dhs-5, dkf-1, dkf-2, dlg-1, dlhd-1, dma-1, dmsr-1, dmsr-3, dmsr-6, dnj-13, dnj-16, dnj-19, dnj-5, dnj-8, dod-22, dop-1, dpff-1 (PMID 31369748)
- dpl-1, dpy-14, dpy-17, dpy-26, drh-1, dro-1, dsb-1, dsb-3, dscc-1, dsh-1, dsh-2, dsl-3, dyc-1, dyf-19, dyf-7, dys-1, E01G6.1, E01G6.2, E02A10.3, E02H1.1, E02H9.7, eak-7, eas-1, eat-4, ebax-1, EEED8.15, eff-1, efk-1, efl-1, efl-3, egal-1, egg-3, egl-19, egl-26, egl-27, egl-45, egl-46, eif-3.B, eif-3.E, eif-3.F, eif-3.I, ekl-7, elf-1, elks-1, elo-4, elpc-4, elt-2, elt-6, emb-4, emc-2, endu-1, epc-1, epg-2, epg-6, eps-8, erfa-1, ergo-1, eri-12, erp-44.1, esyt-2, etr-1, exc-12, exc-14, exc-5, exc-7, exoc-7, exoc-8, eya-1, F01D5.10, F01E11.3, F02A9.1, F07A5.4, F07E5.5, F07H5.10, F07H5.13, F07H5.4, F08B4.3, F08C6.5, F08F3.10, F08F3.4, F08F8.7, F08G12.5, F09A5.2, F09E5.10, F10D11.6, F10D7.3, F10E7.9, F10E9.1, F10E9.12, F10G2.2, F10G7.9, F10G8.8, F11E6.8, F12F6.1, F13B12.4, F13C5.2, F13E9.11, F13E9.13, F13G3.6, dbd-5, F14B4.1, F14B6.2, F14B6.4, F14B8.5, F14D7.2, F14E5.2, F15B9.8, F15E6.3, F15E6.5, F16A11.1, F16C3.2, F16G10.15, F17C11.4, F17E9.2, F17E9.4, F17H10.2, F18A11.2, F18A11.5, F18C5.10, F18G5.6, F19B10.2, F19B6.1, F19C6.2, F19C7.8, F19F10.3, F20B10.3, F20C5.6, F20D6.10, F21A3.2, F21C10.3, F21D5.3, F21H7.3, F23H11.4, F25F8.1, F25G6.1, F25H2.4, F25H2.7, F26A1.1, F26E4.2, F26E4.7, F26F12.3, F26F4.6, F26G1.1, F27C1.2, F30A10.2, F30A10.3, F30A10.9, F30F8.9, F30H5.3, F31C3.6 (PMID 31369748)
- F31D4.2, F32B5.2, F32D8.15, F32D8.5, F32E10.5, F32H5.1, F33A8.4, F33A8.7, F33D11.10, F33D4.4, F33D4.6, F33E11.3, F33E2.5, F33G12.6, F35C11.4, F35C8.5, F35D11.3, F35D2.3, F35G12.5, F36A2.9, F36D4.5, F36F2.2, F37A8.5, F37B12.3, F38A5.2, F38H12.5, F38H4.3, F40F8.11, F40G12.6, F41E7.2, F41G3.3, F41G4.8, F42A10.5, F42A6.6, F42C5.9, F42G2.2, F43C11.7, F43G6.8, F44B9.5, F44E2.4, F44E2.7, F44E7.5, F44G4.1, F45D11.16, F45D3.4, F45E10.2, F45G2.7, F46C5.2, F46C5.4, F46C8.3, F46E10.2, F46F11.7, F46G11.4, F46H5.7, F47B10.8, F47B7.2, F47B8.8, F47G4.4, F48E8.3, F48F7.5, F49C12.6, F49E10.2, F49E10.4, F49E2.5, F52A8.3, F52D10.2, F53A9.8, F53B3.5, F53C11.1, F53F10.1, F53F1.6, F53F4.11, F53H4.6, F54D1.6, F54D5.15, F54E4.3, F55H12.3, F56A8.5, F56A8.8, F56C11.5, F56C9.8, F56D2.3, F56D5.6, F56H9.2, F57A10.4, F57A8.1, F57B1.6, F57B7.2, F57F5.3, F57G12.1, F58A4.2, F58D5.2, F58G1.7, F58H1.2, F58H1.5, F58H1.7, F59B10.3, F59B2.8, F59C6.3, F59D6.1, faah-1, faah-4, fahd-1, famp-1, far-6, far-7, fat-3, fat-4, faxc-1, fbf-1, fbf-2, fbl-1, fbn-1, fbxa-105, fbxa-108, fbxa-152, fbxa-167, fbxa-198, fbxa-24, fbxa-53, fbxa-54, fbxa-55, fbxa-58, fbxa-6, fbxa-67, fbxa-71, fbxa-77, fbxa-90, fbxb-35, fbxb-84, fbxb-88, fbxc-24, fbxc-34, fbxc-36, fbxc-40, fbxc-43, fbxc-47, fbxc-51, fbxc-57, fbxl-1, fbxl-4, fcho-1, feh-1, fem-1, fem-2, fhod-1, fic-1, fkb-5, fkh-2, fkh-8 (PMID 31369748)
- flap-1, flp-1, flp-10, flp-12, flp-16, flp-17, flp-18, flp-5, flp-7, fmi-1, fmo-1, fncm-1, fntb-1, frm-5.2, frpr-11, frpr-9, fsn-1, ftn-1, ftr-1, fut-2, gakh-1, gap-2, gar-3, gcna-1, gcs-1, gcy-35, gdh-1, gei-13, gei-17, gem-4, gex-2, gfrl-1, ghi-1, gid-2, gid-8, gkow-1, glb-11, glc-1, glc-4, glct-6, gldi-4, gldi-7, gldi-9, glh-3, glit-1, gln-6, glp-1, glr-1, glr-4, glt-3, gly-19, gly-20, gly-7, gmap-2, gnrr-4, gnrr-6, gogo-1, gpaa-1, gpb-2, gpc-1, gpcp-1, gpcp-2, gphr-2, grk-1, grl-10, grl-15, grl-5, grl-7, grwd-1, gsox-1, gsp-2, gst-20, gst-22, gst-43, gsto-3, gtap-1, gtbp-1, gyg-1, H01M10.1, H02F09.3, H04M03.12, H04M03.3, H06I04.6, H09F14.1, H10E21.4, H27A22.1, H34I24.2, H42K12.3, haf-2, haf-4, haly-1, ham-1, ham-2, hbl-1, hcf-1, hda-5, hecd-1, hecw-1, hel-1, henn-1, hex-1, hil-1, hil-2, hil-3, hil-7, him-1, him-8, hipr-1, his-15, his-24, his-29, his-30, his-71, his-9, hlb-1, hlh-11, hlh-2, hmg-11, hmg-1.2, hmit-1.3, hmp-1, hmr-1, hog-1, hot-2, hot-5, hot-7, hpl-1, hpo-11, hpo-15, hpo-36, hpo-40, hrg-13, hrpk-1, hrpk-2, hsp-12.1, hsp-12.6, hst-1, hst-6, htz-1, hum-6, hum-7, ida-1, idpa-2, ife-3, ifet-1, iff-2, igcm-3, igcm-4, igdb-2, iglr-2 (PMID 31369748)
- iglr-3, ikb-1, ima-1, imp-2, ina-1, inf-1, inpp-1, ins-1, ins-17, ins-2, ins-22, ins-23, ins-7, ints-7, inx-1, inx-10, inx-14, inx-2, inx-21, inx-3, inx-6, inx-7, ipla-2, ipla-6, ipla-7, irx-1, islo-1, ist-1, isw-1, itm-2, JC8.7, jip-1, jkk-1, jmjd-3.1, jnk-1, K01A2.10, K01A2.3, K01D12.5, K01D12.9, K02A6.3, K02B12.2, K02C4.2, usp28, K02D10.4, K02E7.5, K02F2.5, K02G10.5, K04B12.2, K04C2.2, K05F1.6, K06B9.4, K06H7.2, K07C11.7, K07F5.14, K07G5.5, K07H8.7, K07H8.9, K08D10.10, K08E7.5, K08F4.3, nuaf-5, K09E9.3, K09F5.6, K10B4.3, K10D3.4, K10D6.4, K11H12.5, kap-1, kel-3, kgb-2, kin-10, kin-18, kin-29, kin-3, kin-33, kin-36, klc-1, klc-2, klp-11, klp-18, klp-3, klp-4, kpc-1, kreg-1, lact-2, lad-2, lagr-1, lam-3, lat-1, latd-1, lbp-1, lbp-4, ldb-1, lea-1, lec-7, let-19, let-23, let-355, let-4, let-413, let-418, let-653, let-711, let-805, let-92, let-99, lfe-2, lgc-11, lgc-21, lgc-22, lgc-27, lgc-44, lgg-2, lgmn-1, lgx-1, lhpp-1, lido-11, lig-1, lin-1, lin-10, lin-11, lin-25, lin-26, lin-32, lin-35, lin-41, lin-49, lin-56, lips-7, lips-9, lir-1, lite-1, lmtr-5, lnp-1, lntl-1, lon-8, lotr-1, lpd-7, lpr-2, lpr-3, lrch-1, lron-12, lron-15, lron-2, lron-3, lrx-1, lst-2, lst-6, lsy-2, ltd-1 (PMID 31369748)
- lurp-1, M01H9.4, M03C11.1, M03E7.2, M03F8.5, M04D5.3, M04F3.5, M116.2, M162.5, M163.1, M176.5, M60.7, mab-7, madd-2, madd-4, madf-1, madf-4, maf-1, magi-1, magu-2, magu-4, mak-2, malt-1, marc-6, mat-1, math-20, math-33, mboa-1, mboa-2, mca-1, mca-3, mcm-5, mdf-2, mdt-15, mdt-19, mec-2, mec-3, mec-6, mel-11, memo-1, metl-17, metl-9, mett-10, mfb-1, slc-25A37, mfsd-10, mfsd-8.1, mgl-3, mics-1, mig-1, mig-10, mig-13, mig-15, mig-18, mks-6, mlp-1, mls-2, mlst-8, mlt-11, mlt-8, mltn-9, mnp-1, mnr-1, moc-3, mog-5, mogs-1, mop-25.2, mpk-2, mps-2, mpz-1, mrpl-17, mrpl-50, mrps-11, mrps-18C, mrps-2, mrt-1, mtcl-1, mtl-1, mtm-3, mtre-1, mtx-2, myo-2, myo-5, myo-6, nab-1, nac-2, nap-1, nas-11, nasp-1, ncam-1, ncbp-1, nck-1, ncr-1, ncs-7, ncx-3, ncx-4, ncx-6, ndrr-1, nduf-7, ndx-6, nekl-2, nep-11, nep-21, nex-4, nfm-1, ngp-1, nhr-106, nhr-109, nhr-122, nhr-133, nhr-139, nhr-140, nhr-152, nhr-162, nhr-163, nhr-170, nhr-18, nhr-193, nhr-2, nhr-213, nhr-221, nhr-23, nhr-230, nhr-25, nhr-3, nhr-32, nhr-4, nhr-42, nhr-44, nhr-45, nhr-46, nhr-47, nhr-54, nhr-59, nhr-6, nhr-61, nhr-88, nhr-96, nhr-98, nhx-5, nhx-9, nlg-1, nlp-1, nlp-11, nlp-17, nlp-24, nlp-35, nlp-47, nlp-49, nlp-5 (PMID 31369748)
- nlp-57, nlp-61, nlp-7, nlp-8, nlp-81, nlp-9, nlp-99, nlr-1, nmad-1, nmgp-1, nmt-1, nmtn-1, nnt-1, noah-1, nobh-1, noca-1, noca-2, nop-1, nphp-4, npp-1, npp-14, npp-18, npp-2, npp-25, npp-6, npr-17, npr-2, npr-27, nrsn-1, nrx-1, nsf-1, nspe-4, nspe-5, nspg-13, nspg-8, nsph-1.2, nssp-25, nssp-33, nssp-60, nssp-64, nssp-76, nssp-83, nstp-1, nstp-3, nstp-4, nsun-5, nsy-4, ntl-2.1, ntp-1, nuaf-3, nubp-1, nurf-1, oac-50, oaz-1, oct-2, odc-1, ogdh-1, ogdh-2, ogt-1, oig-3, olrn-1, orc-2, osm-12, osm-3, osm-5, osm-6, osta-2, oxi-1, pab-2, pah-1, pak-2, pal-1, pals-31, pana-1, pap-1, paqr-1, pas-7, pat-12, pat-3, pat-9, paxt-1, pch-2, pde-1, pdfr-1, pdhk-2, pdk-1, pdl-1, pdr-1, pdtf-1, peb-1, pef-1, pept-3, perm-5, pes-2.1, pfut-1, pgap-2, pgap-3, pgm-3, pgp-11, pha-4, phaf-1, phat-1, phat-2, phf-31, phg-1, pho-5, pign-1, pigo-1, piki-1, pin-2, pitr-3, pkc-2, pkc-3, plag-15, plc-1, plc-2, plc-4, plin-1, plk-1, pll-1, plp-1, plpp-1.1, plx-2, pmk-1, pmk-2, pmk-3, pmt-1, pnk-1, pold-2, polg-1, polk-1, pot-2, ppfr-1, pptr-2, pqbp-1.1, pqe-1, pqn-13, pqn-26, dbd-8, pqn-36, pqn-41, pqn-62, pqn-67, pqn-75, pqn-89, prdx-6, prmn-1, prmt-7, prmt-9, prom-1 (PMID 31369748)
- prx-10, pry-1, psa-3, psd-1, psr-1, pst-2, pstk-1, ptp-1, ptp-3, ptp-4A2, ptr-1, ptr-18, ptr-23, ptr-4, ptrg-1, ptrn-1, pud-4, puf-3, puf-8, pygo-1, pyr-1, qua-1, R02F11.1, R02F2.4, R04B5.6, R05G6.10, R05G9.3, R06C1.6, R07B7.6, R07C12.1, R07G3.8, R10E11.6, R10E12.2, R10E4.9, R10E8.7, R12E2.14, R12E2.15, R13H7.2, R144.13, R53.4, rab-1, rab-28, rab-3, rab-6.2, rab-8, rabi-1, rabn-5, rad-23, raga-1, ran-2, ran-3, ran-5, rars-2, ras-1, rbg-2, rbm-26, rbm-42, rcor-1, rege-1, rei-2, rer-1, rfs-1, rga-3, rga-5, rgs-1, rgs-2, rgs-5, rgs-6, rgs-7, rgs-9, rheb-1, rhgf-2, rib-1, ric-3, ric-4, rict-1, rig-1, rig-3, rig-4, rin-1, rip-1, rlbp-1, rml-3, rml-4, rnh-2, rnp-5, rnr-1, rnt-1, rod-1, rom-1, rom-2, romo-1, rpa-1, rpc-1, rpc-25, rpm-1, rrn-3.1, rrn-3.56, rrp-8, rsbp-1, rsd-6, rsf-1, rskn-2, rsp-6, sad-1, sago-1, san-1, sand-1, saps-1, sars-1, sax-1, sax-3, sax-7, sbp-1, scav-6, scc-2, scl-19, scl-2, scl-5, scpl-3, scpl-4, sdc-2, sdf-9, sdn-1, sdpn-1, sdz-14, sdz-21, sdz-25, sec-24.1, secs-1, sel-2, sem-2, sepa-1, ser-4, set-15, set-18, set-19, set-30, set-4, set-6, sft-1, sgca-1, sgk-1, sgn-1, shc-2, shc-3, shn-1, shw-1, siah-1, sid-2 (PMID 31369748)
- skr-10, skr-13, skr-14, skr-19, skr-21, skr-8, slc-17.1, slc-17.7, slc-25A18.2, slc-25A32, slc-25A46, slc-28.1, slc-36.5, slcr-46.3, sld-5, slo-1, slt-1, sly-1, sma-1, sma-10, sma-2, sma-5, sma-6, sma-9, smp-1, snap-29, snb-1, snf-1, snf-11, snf-12, snfc-5, snn-1, snt-1, snt-4, snx-13, soap-1, soc-2, sol-1, somi-1, sorb-1, sox-2, spas-1, spc-1, spcs-3, spe-39, spg-20, sphr-1, spi-1, spia-1, spig-12, spk-1, spop-1, spp-13, spp-27, spp-31, spp-8, spr-1, spr-5, sprr-2, sptf-1, sqd-1, sqst-1, sqt-3, sqv-1, sqv-8, srap-1, srd-33, srdf-2.2, srg-30, srh-284, srlf-31, srlf-7, srr-6, srt-22, sru-1, srx-95, srz-59, sta-1, stim-1, stn-1, stn-2, sto-1, str-112, str-231, str-245, str-31, sue-1, sul-2, sup-12, sup-18, sup-36, sup-37, sups-1, sur-6, sur-7, suro-1, svh-2, swan-1, swd-2.1, swd-2.2, sws-1, swsn-2.2, swsn-9, swt-1, syd-2, syd-9, syg-1, sym-2, sys-1, syx-2, syx-5, szy-20, T01B10.5, npr-45, T01B7.5, T01D3.3, T01E8.1, T01H3.3, T02C5.1, T02E9.5, T03F6.4, T03G6.1, T03G6.3, T04C12.1, T04D3.5, T05A10.6, T05A12.4, T05A7.7, T05C1.1, T05C12.8, T05E7.4, T05F1.11, T05F1.9, T05H10.1, T05H4.15, gtnt-41, T06A4.1, T06E4.7, T06F4.1, T07D3.4, T08B1.4, T08G5.3, T09B4.5, T10B10.8, T10B5.3, T10B5.7, T10C6.6, T10D4.6, T11B7.1, T11F8.1 (PMID 31369748)
- T12A7.6, T12B3.3, T12G3.2, T12G3.4, T13C2.2, T13C2.3, T13F2.6, T13G4.4, T14A8.2, T14B1.1, T14B4.19, T14G11.1, T16G12.4, T16H12.3, T19A5.3, T19C3.4, T19D12.6, T19D7.6, T19H5.4, T20B12.3, T20B3.1, T20B5.2, T20D4.11, dbd-12, T21B6.3, T22C1.1, T22C1.11, T23C6.4, T23D8.3, T23F4.1, T23G11.7, T24B8.3, T24B8.7, T25B6.3, T25B9.3, T25E4.1, T25F10.4, T25G3.3, T26C5.3, T26E3.4, T26H5.4, T28C6.3, T28D6.4, T28F3.9, T28F4.1, T28H10.1, tads-1, taf-5, taf-6.1, tag-123, tag-196, tag-234, tag-243, tag-250, tag-273, tag-278, tag-325, tag-343, tag-52, tag-68, tag-96, tam-1, tank-1, tat-1, tat-5, tbc-12, tbc-16, tbc-6, tbc-9, tbcd-1, tbp-1, tbx-2, tdc-1, tebp-1, teg-1, ten-1, tex-2, tgs-1, thn-1, thn-2, thum-3, tiam-1, tif-1A, tlf-1, tln-1, tmbi-4, tmem-132, tmem-24, tmyb-1, tnc-2, tns-1, toc-1, tom-1, tomm-20, tpan-1, tpra-1, tre-3, tre-5, trm-1, trpa-1, trpp-11, trx-3, trxr-1, trxr-2, tsct-2, tsp-13, tsp-14, tsp-2, tsp-3, tsp-9, tsr-2, ttbk-7, tth-1, ttll-5, ttm-1, ttn-1, ttr-23, ttr-29, ttr-50, tts-1, tts-2, ttx-1, ttyh-1, twk-13, twk-3, twk-49, twk-8, txt-9, ubc-14, ubc-17, ubr-1, ugt-50, ugt-55, ugtp-1, uig-1, ule-3, ulp-1, unc-1, unc-10, unc-104, unc-129, unc-13, unc-14, unc-16, unc-2, unc-24, unc-25, unc-26, unc-29, unc-3 (PMID 31369748)
- unc-36, unc-37, unc-40, unc-41, unc-43, unc-44, unc-46, unc-5, unc-51, unc-52, unc-57, unc-6, unc-60, unc-62, unc-68, unc-77, unc-79, unc-8, unc-80, unc-83, unc-84, unc-9, unc-94, unc-96, upb-1, urb-1, uroc-1, usp-39, usp-48, usp-50, utp-11, utx-1, vab-15, vab-2, vab-3, vab-8, vab-9, vars-1, ver-3, vet-1, vet-6, vha-5, vit-4, vps-13D, vps-15, vps-18, vps-26, vps-33.1, vps-53, W01C8.5, W02C12.2, W02D9.6, W03F8.6, W03F9.1, W03G11.3, W03G11.4, W04A8.4, W04B5.5, W05B10.4, W05H12.1, W05H9.3, W06H8.5, W08A12.2, W08E12.4, W08G11.1, W09C5.1, W10C8.4, W10G11.1, wdfy-2, wdfy-3, wdr-20, wdr-62, wht-1, wht-7, wrt-1, wts-1, xrep-4, Y102A11A.2, Y102A11A.3, Y102A11A.5, Y104H12D.2, Y105C5A.13, Y105E8B.7, Y106G6D.6, Y106G6E.4, Y110A2AL.3, Y110A2AL.9, Y110A7A.15, Y110A7A.9, Y111B2A.12, Y113G7B.11, Y116F11A.6, Y116F11B.10, Y119C1B.10, Y11D7A.5, Y15E3A.4, Y17G7B.18, Y17G7B.3, Y17G9B.2, Y17G9B.5, Y18H1A.9, Y22D7AL.15, Y22D7AL.9, Y22D7AR.6, Y32G9B.1, Y32H12A.8, Y37D8A.16, Y37E11B.5, Y37H2A.10, Y37H2C.1, Y38C1AB.5, Y38H6A.3, Y39C12A.2, Y40C5A.4, Y41D4A.3, Y41D4B.14, Y42H9AR.4, Y43B11AR.3, Y43C5A.3, Y43E12A.3, Y43F4A.1, Y43F8B.9, Y44E3A.1, Y45G5AM.5, Y48G8AL.13, Y49A3A.4, Y4C6B.3, Y51H4A.25, Y52B11A.8, Y53C12A.3, Y53F4B.27, Y53F4B.45, Y54B9A.1, Y54E10A.6, Y54E5B.2, Y54F10AM.6, Y54F10AM.8, Y54F10AR.2, Y54G2A.10, Y54G9A.5, Y55B1BL.1, Y55D5A.1, Y55F3AM.9, Y57E12AL.1, Y57G11B.2, Y57G11C.22, Y59A8B.8, Y60A3A.16, Y61A9LA.3, Y64H9A.2 (PMID 31369748)
- Y65A5A.1, Y66D12A.24, Y67A10A.7, Y67D8C.9, Y69A2AR.12, Y71F9B.9, Y71G12B.23, Y73B3A.11, Y73F4A.3, Y81G3A.4, Y82E9BR.17, Y82E9BR.5, Y8A9A.2, Y95B8A.6, Y97E10AR.1, Y9C9A.8, yif-1, ykt-6, ymel-1, ZC13.1, ZC155.4, ZC204.12, ZC239.16, ZC247.1, ZC247.2, ZC395.5, ZC443.3, ZC455.1, ZC506.1, ZC581.9, zen-4, zer-1, zfh-2, zig-6, zig-9, zipt-1, zipt-2.4, ZK1010.8, ZK105.1, ZK1058.3, ZK1127.3, nuaf-7, ZK1307.2, ZK131.11, ZK154.1, ZK180.5, ZK287.1, gtnt-54, ZK470.1, ZK546.2, ZK593.2, ZK616.5, ZK669.5, ZK792.1, ZK792.5, ZK792.7, ZK829.9, ZK930.2, znf-598, zoo-1, ztf-1, ztf-15, ztf-27, ztf-6, ztf-7 (PMID 31369748)
- ced-13, ced-3, ced-4, cep-1, hus-1, sod-1, sod-2, sod-5 (PMID 32147635)

The compound results in decreased expression of mRNA:
- abhd-3.2, abhd-5.2, abu-1, AC3.5, acdh-1, acdh-2, acdh-9, acl-13, acox-1.2, acox-1.4, acox-1.5, acp-6, acs-1, acs-2, act-5, agt-2, akap-1, aldo-1, alh-4, alh-9, anmt-2, anmt-3, ant-1.3, apy-1, aqp-1, aqp-7, argk-1, asp-12, asp-13, asp-14, atic-1, B0222.5, B0228.7, B0303.11, B0303.14, B0410.3, bca-1, bcat-1, bcf-1, ben-1, bli-1, btb-14, C01B10.3, C01G10.4, C01G12.3, C02F5.10, C03C11.1, C05C10.3, C05D11.5, C05D12.3, C05D2.8, C06A8.6, C06B3.7, C06G4.4, C06H5.6, C09B8.4, C09H5.7, C10C5.3, C14C11.1, C14C6.5, C14F11.4, C15C8.7, C15F1.1, C15F1.5, C16A11.5, C17C3.1, C17F3.1, C17H12.12, C23H5.8, C24A11.1, C26B2.7, C26C6.6, C28A5.6, C28C12.1, C29F7.1, C29F7.3, C30G12.2, C33F10.11, C35A5.3, C35B1.5, C39E9.8, C46A5.1, C46F2.1, C46G7.1, C46H11.6, fdr-1, C49G7.10, C50E10.1, C50E3.11, C53B4.3, C55A6.12, C55B7.3, C56C10.6, cah-3, cah-4, cah-5, cat-4, catp-3, cbl-1, ccdc-12, cdd-1, cdk-5, cdr-2, cdr-4, cept-1, cest-13, cest-2.2, cest-24, cest-33, cgp-1, chk-1, clc-1, clc-24, clec-160, clec-174, clec-178, clec-184, clec-206, clec-209, clec-210, clec-265, clec-48, clec-49, clec-57, clec-70, clec-85, clik-1, cnc-2, cnc-4, cnc-7, cnp-2, col-103, col-106, col-118, col-119, col-12, col-122, col-124, col-126, col-13, col-133, col-140, col-141, col-143, col-146, col-147, col-156, col-159, col-160, col-17 (PMID 31369748)
- col-178, col-180, col-181, col-184, col-19, col-20, col-39, col-7, col-73, col-77, col-8, col-80, col-81, col-90, col-91, col-92, col-95, col-98, cpg-9, cpn-3, cpn-4, cpna-2, cpr-5, cpr-9, cpt-5, crn-3, ctsa-1.2, ctsa-2, ctsa-3.1, ctsa-4.1, ctsa-4.2, cyn-2, cyp-14A1, cyp-25A2, cyp-35A2, cyp-35A3, cyp-35C1, cysl-2, D1054.8, D1081.4, D1086.18, DC2.5, dct-16, ddo-2, del-6, DH11.2, dhs-14, dhs-19, dhs-25, dhs-3, dhs-7, dim-1, dlc-2, dod-19, dod-24, dpy-13, dpy-31, dpy-4, dpy-5, dpy-6, drd-1, drd-5, drd-50, E01G4.3, E02C12.8, ech-6, ech-7, eel-1, efn-3, egc-3, elo-2, elo-5, elo-6, elo-8, emb-8, enee-1, ent-7, enu-3.2, epic-1, eppl-1, exc-15, F01D5.3, F01D5.5, F10D11.3, F10E7.2, F13A7.11, F14B8.4, F14H12.3, F14H3.4, F15E6.4, F15G9.1, F16B4.4, F17C11.11, F17C11.6, F17H10.1, F18E3.11, F19B2.5, F20D6.6, F20G2.2, F21C10.9, F21F8.5, F21H7.2, F22B5.5, F22B7.9, F23F12.12, F25D1.5, F25E2.2, F25E5.8, F26A3.4, F27E5.3, F28H1.4, F28H7.3, F29C6.1, F29D10.1, F31A9.2, F31E8.5, F32B5.1, F32D8.12, F33C8.4, dbd-20, F35E12.6, F36A2.14, F36H12.3, F37C4.6, F38B2.4, F38B6.4, gtnt-28, F40A3.6, F41E6.12, F41E6.5, F42A10.6, F42A8.1, F42G10.1, F43C11.3, F44E5.4, F45F2.10, F45G2.8, F47G3.1, F49F1.5, F52H3.6, F53B2.8, F54C9.9, F54D1.1, F54D5.4, F54E2.1, F55C5.2, F55G11.2, F55G11.8, F55H12.4, F56C3.9 (PMID 31369748)
- F58B4.5, F58D2.2, F58G6.7, F59A6.4, F59A7.2, F59B10.4, F59B1.2, F59E11.5, F59E11.7, fah-1, far-3, fat-7, fbp-1, fbxc-50, fipr-21, fipr-23, fipr-24, flap-1, folt-2, gas-1, gcsh-1, gcy-28, ges-1, gldi-6, gls-1, gly-8, gpx-1, grd-14, grd-3, grd-5, gst-10, gst-26, gst-27, gst-28, gst-36, gst-39, gst-4, gst-42, gst-5, gsto-1, gta-1, H05L14.1, H11E01.2, H12D21.2, H18N23.2, H41C03.3, H43E16.1, haao-1, hacd-1, hach-1, haf-6, hip-1, hpd-1, hphd-1, hpo-34, hrg-10, hrg-11.2, hrg-11.3, hrg-11.4, hrg-4, hrg-7, hsp-16.1, hsp-16.2, hsp-16.41, hsp-16.48, hsp-17, hsp-60, hsp-70, htas-1, hum-5, idh-1, idhg-2, idpc-6, ifc-2, ilys-5, imb-1, irg-4, irg-5, irg-7, irg-8, irld-35, K01D12.15, K02E11.6, K02F3.9, K03A11.1, K04F1.9, K04G2.4, K05F1.10, K06A5.2, K07A1.4, K08D8.5, K08D8.6, K09A9.6, K09G1.1, K12H4.7, kat-1, kbp-3, kin-35, klp-18, kynu-1, larp-5, lbp-6, lbp-7, ldh-1, ldp-1, lec-1, lec-10, lec-6, lev-11, lgc-54, lin-35, lips-17, lmp-2, ltah-1.1, ltah-1.2, lys-1, lys-2, lys-4, lys-6, lys-7, M02H5.8, M04C9.3, mai-2, mbug-1, mdh-2, mec-5, mel-32, melo-2, mex-1, mex-3, mis-12, mjl-1, mnk-1, mpc-1, mpc-2, mpst-3, mpst-4, mrp-3, mrp-4, msd-4, msp-10, msp-152, msp-19, msp-3, msp-31, msp-36, msp-38, msp-40, msp-50, msp-52 (PMID 31369748)
- msp-53, msp-55, msp-59, msp-63, msp-65, msp-74, msp-76, msp-77, msp-78, msp-79, msra-1, mtl-2, mua-6, mup-2, mxl-3, nac-1, nac-3, nas-20, ncx-1, ncx-7, ndua-2, nep-22, nhl-2, nhr-137, nhr-17, nit-1, nkb-3, nlp-25, nlp-26, nlp-27, nlp-28, nlp-29, nlp-30, nlp-33, nlp-36, nlp-4, npa-1, nspa-12, nspa-9, nspb-10, nspb-3, nspc-9, nspe-1, nspe-7, nspg-10, nspg-13, nspg-6, nsph-3.2, nssp-36, nssp-43, nssp-72, oac-14, oatr-1, oig-2, ora-1, paic-1, papl-1, parn-1, pcp-4, pde-2, pes-9, pfk-1.1, pgm-1, pgp-13, pgph-1, phat-3, phat-4, pho-1, pho-13, pif-1, pkc-2, pkg-2, plin-1, pmp-5, pmt-2, poml-2, poml-4, ppat-1, pqn-22, pqn-24, pqn-52, pqn-54, pqn-90, prde-1, ptp-2, ptps-1, pugs-8, R03A10.5, R04F11.3, R06B10.1, R07E5.15, R08F11.4, R09A1.3, R09H10.3, R09H10.5, R102.4, R10E4.7, R10H10.3, R12B2.3, R13D7.2, R13H4.2, R193.2, rbr-2, rhy-1, riok-2, rips-1, rnf-145, rnh-1.3, rnp-7, rpa-4, rsp-5, sams-1, sams-5, scav-4, scl-6, scrm-7, sdha-1, semo-1, sgca-1, skn-1, skpo-3, slc-5A12, sluh-7, smd-1, smr-1, snf-5, snf-9, sod-3, spch-1, spe-18, spg-7, spig-16, spig-17, spig-20, spig-4, spp-23, spp-24, spp-4, sptl-2, sptl-3, srh-237, sri-40, srlf-1, srlf-3, srlf-35, srm-3, sshk-1, ssna-1, ssp-10, ssq-1 (PMID 31369748)
- sur-5, swt-7, T02G5.7, T03D3.5, T04F8.8, gtnt-40, T05E12.6, T06E6.10, T07A5.1, T07D3.9, T07D4.2, T07E3.4, T08G11.2, T09F5.12, T10E9.6, T11B7.2, T11G6.5, T12B3.2, T13F3.6, T15B7.1, T16A9.5, T16G12.1, T16G1.6, T18H9.11, T19D12.6, T20G5.8, T21D12.12, T22B3.3, T23G5.2, T25B9.9, T25G12.6, T25G3.1, T26G10.7, T27E7.1, T28A11.2, T28H10.2, taf-11.2, tag-10, tag-18, tag-321, tba-2, tba-4, tbb-6, tdo-2, tfg-1, tkt-1, tmem-135, tmem-189, toh-1, tps-2, tpxl-1, trap-3, ttc-39B, ttr-14, ttr-18, ttr-31, ttr-47, ttr-8, txdc-12.2, txt-13, txt-4, tyr-1, tyr-2, tyr-4, ugt-13, ugt-19, ugt-21, ugt-22, ugt-25, ugt-26, ugt-28, ugt-44, ugt-46, ugt-47, ugt-48, ugt-6, ugt-62, ugt-64, unc-27, unc-54, unc-87, vap-1, vap-2, vem-1, VF13D12L.3, vha-12, vha-3, vha-6, vit-1, vit-3, vps-72, W01B11.6, W02B12.12, W02D9.4, W02G9.4, W03F11.4, W04B5.3, W04E12.7, W06A7.4, W08E12.2, W08E3.4, W09D6.4, wago-2, wah-1, warf-1, wht-6, xbp-1, xrn-2, Y105C5B.15, Y105C5B.5, Y106G6D.3, Y106G6G.4, Y12A6A.1, Y16B4A.2, Y19D2B.1, Y1A5A.1, Y32F6A.5, Y37D8A.3, Y38E10A.14, Y39B6A.1, Y39G10AR.15, Y39G8B.1, Y43C5B.3, Y43F8C.13, Y45F10C.4, Y46H3C.5, Y47G6A.15, Y47G6A.19, Y47G6A.3, Y48E1B.8, Y50D4B.4, Y51F10.7, Y51H7C.1, Y54F10AM.11, Y57A10A.1, Y57G7A.1, Y58A7A.5, Y59E9AR.7, Y59H11AM.1, Y69E1A.5, Y69E1A.8, Y69H2.3, Y71F9B.1, Y71H2B.4, Y73C8B.3, Y73F4A.1, Y75B8A.23, Y7A5A.1, yop-1, ZC262.1 (PMID 31369748)
- ZC434.9, ZC581.7, zif-1, zig-12, zip-3, ZK1098.6, ZK1225.5, ZK1248.4, ZK1290.5, ZK1321.4, ZK228.4, ZK484.7, ZK512.7, ZK593.3, ZK637.4, ZK662.2, ZK84.2, ZK856.5, zmp-3, ztf-26 (PMID 31369748)
- ctl-1, ctl-2, mtl-1, sod-4 (PMID 32147635)

The compound affects the expression of mRNA:
- ced-9, sod-3 (PMID 32147635)

Interactions in context:
- CHC-1 gene mutant form results in decreased susceptibility to the compound (PMID 31369748)

Effects on cell and tissue processes:
- the compound results in increased glutathione metabolic process, in Tissues (PMID 32147635)
- [the compound results in increased glutathione metabolic process] which results in decreased abundance of Glutathione, in Tissues (PMID 32147635)
- the compound results in increased lipid oxidation, in Tissues (PMID 32147635)
- [the compound results in increased lipid oxidation] which results in increased abundance of Malondialdehyde, in Tissues (PMID 32147635)
- the compound results in decreased locomotory behavior, in Body Regions (PMID 32147635)
- Acetylcysteine inhibits the reaction [the compound results in increased negative regulation of brood size] (PMID 32147635)
- the compound results in increased negative regulation of brood size (PMID 32147635)
- the compound results in increased negative regulation of multicellular organism growth, in Body Regions (PMID 32147635)
- Acetylcysteine inhibits the reaction [the compound results in increased positive regulation of apoptotic process], in Germ Cells (PMID 32147635)
- the compound results in increased positive regulation of apoptotic process, in Germ Cells (PMID 32147635)
- the compound results in increased positive regulation of reactive oxygen species biosynthetic process, in Gastrointestinal Tract (PMID 32147635)

Compound: Silicon Dioxide (MeSH D012822)
